1-(5Z,8Z,11Z,14Z-eicosatetraenoyl)-2-hexadecanoyl-sn-glycero-3-phosphocholine + H2O = 1-(5Z,8Z,11Z,14Z-eicosatetraenoyl)-sn-glycero-3-phosphocholine + hexadecanoate + H(+)
Rhea reaction RHEA:41071

Left side:
- 1-(5Z,8Z,11Z,14Z-eicosatetraenoyl)-2-hexadecanoyl-sn-glycero-3-phosphocholine [1-arachidonoyl-2-palmitoyl-sn-glycero-3-phosphocholine]: CHEBI:77694; formula C44H80NO8P, charge 0; SMILES CCCCC/C=C\C/C=C\C/C=C\C/C=C\CCCC(=O)OC[C@H](COP(=O)([O-])OCC[N+](C)(C)C)OC(=O)CCCCCCCCCCCCCCC
- H2O [water]: CHEBI:15377; formula H2O, charge 0; SMILES O
Right side:
- 1-(5Z,8Z,11Z,14Z-eicosatetraenoyl)-sn-glycero-3-phosphocholine [1-arachidonoyl-sn-glycero-3-phosphocholine]: CHEBI:74344; formula C28H50NO7P, charge 0; SMILES CCCCC/C=C\C/C=C\C/C=C\C/C=C\CCCC(=O)OC[C@@H](O)COP(=O)([O-])OCC[N+](C)(C)C
- hexadecanoate: CHEBI:7896; formula C16H31O2, charge -1; SMILES CCCCCCCCCCCCCCCC(=O)[O-]
- H(+) [hydron]: CHEBI:15378; formula H, charge 1; SMILES [H+]
Reaction SMILES (left to right): CCCCC/C=C\C/C=C\C/C=C\C/C=C\CCCC(=O)OC[C@H](COP(=O)([O-])OCC[N+](C)(C)C)OC(=O)CCCCCCCCCCCCCCC.[H]O[H]>>[H][C@@](O)(COC(=O)CCC/C=C\C/C=C\C/C=C\C/C=C\CCCCC)COP(=O)([O-])OCC[N+](C)(C)C.CCCCCCCCCCCCCCCC(=O)[O-].[H+]
Status: approved, chemically balanced.

Enzymes curated in Swiss-Prot (7 proteins, 7 organisms):
- Homo sapiens (Human): PLA2G4A, Cytosolic phospholipase A2 (P47712; physiological direction left-to-right; experimental; PMID:7794891)
- Bos taurus (Bovine): PLA2G4A, Cytosolic phospholipase A2 (A4IFJ5; physiological direction left-to-right; by similarity)
- Equus caballus (Horse): PLA2G4A, Cytosolic phospholipase A2 (O77793; physiological direction left-to-right; by similarity)
- Mus musculus (Mouse): Pla2g4a, Cytosolic phospholipase A2 (P47713; physiological direction left-to-right; by similarity)
- Oryctolagus cuniculus (Rabbit): PLA2G4A, Cytosolic phospholipase A2 (Q9TT38; physiological direction left-to-right; by similarity)
- Pongo abelii (Sumatran orangutan) (Pongo pygmaeus abelii): PLA2G4A, Cytosolic phospholipase A2 (Q5R8A5; physiological direction left-to-right; by similarity)
- Rattus norvegicus (Rat): Pla2g4a, Cytosolic phospholipase A2 (P50393; physiological direction left-to-right; by similarity)

Literature: PMID:7794891
